AEOL 10150
Rattus norvegicus, Comparative Toxicogenomics Database, MeSH C472668

Interactions in context:
- AEOL 10150 inhibits the reaction [Isoflurophate results in increased expression of CXCL1 protein] (PMID 29272548)
- AEOL 10150 inhibits the reaction [Mustard Gas results in increased secretion of CXCL1 protein] (PMID 27605419)
- AEOL 10150 inhibits the reaction [Mustard Gas results in increased secretion of IL1B protein] (PMID 27605419)
- AEOL 10150 inhibits the reaction [Isoflurophate results in increased expression of IL6 protein] (PMID 29272548)
- AEOL 10150 inhibits the reaction [Mustard Gas results in increased secretion of IL6 protein] (PMID 27605419)
- AEOL 10150 inhibits the reaction [Mustard Gas results in increased secretion of TGFB1 protein] (PMID 27605419)
- AEOL 10150 inhibits the reaction [Isoflurophate results in increased expression of TNF protein] (PMID 29272548)
- AEOL 10150 inhibits the reaction [Mustard Gas results in increased secretion of TNF protein] (PMID 27605419)

Effects on cell and tissue processes:
- AEOL 10150 inhibits the reaction [TXNRD2 mutant form promotes the reaction [Paraquat results in increased cell death]], in Dopaminergic Neurons, Cell Line (PMID 23226354)
- AEOL 10150 inhibits the reaction [Isoflurophate results in increased positive regulation of oxidative stress-induced neuron death], in Piriform Cortex (PMID 29272548)
- AEOL 10150 inhibits the reaction [Isoflurophate results in increased positive regulation of oxidative stress-induced neuron death], in Hippocampus (PMID 29272548)
- AEOL 10150 inhibits the reaction [Isoflurophate results in increased positive regulation of oxidative stress-induced neuron death], in Amygdala (PMID 29272548)
